Graphic scheme of the genes involved in the adsorption, distribution, metabolism and excretion (ADME) of fluoropyrimidines
The Road so Far in Colorectal Cancer Pharmacogenomics: Are We Closer to Individualised Treatment?. Ana Rita Simões, et al. J Pers Med. 2020 Dec;10(4):237. PMC7711884, F1

Graphic scheme of the genes involved in the adsorption, distribution, metabolism and excretion (ADME) of fluoropyrimidines []. Capecitabine passes through the gut wall and is metabolised into 5-deoxyfluorocytidine (5′dFCR) and 5’-deoxy-5-fluorouridine (5′dFUR) by carboxyl esterases (CES) and cytidine deaminase (CDA), respectively, and activated into 5-FU by thymidine phosphorylase (TP). - 5-FU is metabolised mostly in the liver by dihydropyrimidine dehydrogenase (DPD) (<80%) into dihydrofluorouracil (DHFU). The secondary elimination pathway is through urinary excretion or catabolism in extrahepatic tissues []. Its mechanism of action involves the methylenetetrahydrofolate reductase (MTHFR)—converting 5,10-methylentetrahydrofolate (5,10-MTHF) into 5-MTHF, which is required for purine and thymidine synthesis, and thymidylate synthase (TS) enzymes—forming a complex with 5,10-MTHF and deoxyuridine monophosphate (dUMP), which in the end disrupts DNA replication and repair. Used with PharmGKB and Stanford University permission (available at https://www.pharmgkb.org/pathway/PA150653776 (accessed on 24 September 2020)).

Candidate Homo sapiens genes, from OCR of the figure and alias matching: SLC22A7, ABCG2, CES1, CES2, CDA, CYP2A6, UPP1, UPP2, UPB1, TYMP, DPYD, DPYS, UMPS, PPAT, TK1, UCK1, UCK2, RRM1, RRM2, TYMS, SLC29A1, ABCC5, ABCC4, ABCC3
